Schematic presentation depicting the regulation of receptor signaling through G-proteins
Pathophysiology of GPCR Homo- and Heterodimerization: Special Emphasis on Somatostatin Receptors. Rishi K. Somvanshi, et al. Pharmaceuticals (Basel). 2012 May;5(5):417-446. PMC3763651, F1

Schematic presentation depicting the regulation of receptor signaling through G-proteins. GPCRs upon activation couples to Gαs (A), Gαi (B), Gαq (C) or Gα12 (D) and regulates signaling in specific manner. Downstream signaling involving Gβγ subunit is depicted in panel A [,,]. Figure was made by using the online pathway builder from Protein Lounge [].

Text mining of the figure suggests these Homo sapiens genes: SRC, STAT3, RHOA
Text mining of the figure suggests these Mus musculus genes: Sic, Src, ras, Stat3, Raf1, Rhoa
